Exploring the Pharmacological Potential of Metformin for Neurodegenerative Diseases
Exploring the Pharmacological Potential of Metformin for Neurodegenerative Diseases. Ming-Rui Du, et al. Front Aging Neurosci. 2022;14:838173. PMC9087341, F1

Mechanisms of metformin related to neuroprotection for NDD. The progression of neurodegenerative diseases has been shown to be associated with Tau phosphorylation, oxidative stress, amyloid protein accumulation and inflammation. Metformin can inhibit the NF-κB pathway, inhibit the astrocyte inflammation. In neurons, metformin directly inhibits Tau phosphorylation through PP2A. Most importantly, metformin inhibits respiratory chain complex 1, which inhibits energy production. This reduces ROS production, increases the AMP/ATP ratio, and then activates AMPK, which in turn inhibits Aβ plaque, protein synthesis, cell death and autophagy pathways. In general, metformin has great potential for neuroprotection based on current preclinical studies.
